Curated chemical-gene interactions, Comparative Toxicogenomics Database
Organism: Salmo salar

Effects on cell and tissue processes:
- [Dichlorodiphenyl Dichloroethylene affects xenobiotic metabolic process] which results in increased abundance of the compound, in Hepatocytes, Cells, Cultured (PMID 29148584)

Compound: 4-cresol sulfate (MeSH C408690)
